Subunit: TESC
Organism: Homo sapiens

Complexes listed under this subunit:
- Sodium/proton exchanger complex, NHE3-CHP3 variant: SLC9A3 x2, TESC x2 [ComplexPortal; PMID 35613257, 14755292]
- Sodium/proton exchanger complex, NHE2-CHP3 variant: TESC x2, SLC9A2 x2 [ComplexPortal; PMID 34108458, 14755292, 17050540]